Organism: Homo sapiens
Source: CORUM
Cell line: human blood serum
Purification: coimmunoprecipitation; mass spectrometry studies of complexes; pull down; western blot
Reference: PMID 34639003

Subunits (2):
- BCHE (butyrylcholinesterase): Cholinesterase
- P0DOX5: Immunoglobulin gamma-1 heavy chain

Complex: BCHE-IGHG1 complex
Butyrylcholinesterase (BChE), an enzyme existing mainly as a glycosylated soluble tetramer, plays an important role in the metabolism of many drugs. Binding studies revealed that BChE interacts with a number of proteins in the human serum. Pull-down studies showed that probably all detected keratin and the immune system proteins bind non-specifically, while proteins, i.e., ApoA-I, clusterin, vitronectin, and serum albumin, seem to bind more specifically to BChE protein.
Functions: cholinesterase activity
Drugs: Tacrine was withdrawn from the market in 2013 due to its hepatotoxicity (PMID: 31311169).
